PCDH11X: pathway-derived functional interactions
Reactome functional interaction network. Organism: Homo sapiens.

- PCDH11X is acted on by [catalysis, same complex, shared input] CTNNB1.
- PCDH11X is functionally linked, without direction, to [same complex, shared input] ACTA1, ACTA2, ACTB, ACTBL2, ACTC1, ACTG1, ACTG2, CTNNA2.
- PCDH11X is functionally linked, without direction, to [same complex] CTNNA1, CTNNA3, CTNNAL1.
- PCDH11X is functionally linked, without direction, to [shared input] CDH1, CDH10, CDH11, CDH12, CDH13, CDH15, CDH16, CDH17, CDH18, CDH19, CDH20, CDH22, CDH23, CDH24, CDH3, CDH4, CDH5, CDH6, CDH7, CDH8, CDH9, CDHR1, CDHR2, CELSR1, CELSR2, CELSR3, DCHS1, FAT1, FAT2, PCDH1, PCDH10, PCDH11Y, PCDH12, PCDH15, PCDH20, PCDH7, PCDH8, PCDH9, PCDHA1, PCDHA10, PCDHA11, PCDHA12, PCDHA13, PCDHA2, PCDHA3, PCDHA4, PCDHA5, PCDHA6, PCDHA7, PCDHA8, PCDHA9, PCDHAC1, PCDHAC2, PCDHB1, PCDHB10, PCDHB11, PCDHB12, PCDHB13, PCDHB14, PCDHB15, PCDHB16, PCDHB2, PCDHB3, PCDHB4, PCDHB5, PCDHB6, PCDHB7, PCDHB8, PCDHGA1, PCDHGA10, PCDHGA11, PCDHGA12, PCDHGA2, PCDHGA3, PCDHGA5, PCDHGA6, PCDHGA7, PCDHGA8, PCDHGB1, PCDHGB2, PCDHGB4, PCDHGB6, PCDHGB7, PCDHGC3, PCDHGC4, PCDHGC5.